(D-valyl)adenylate (cpd46340) in ModelSEED biochemistry

formula C15H23N6O8P, charge 0, mass 446.356; SMILES CC(C)[C@@H]([NH3+])C(=O)OP(=O)([O-])OC[C@H]1O[C@@H](n2cnc3c(N)ncnc32)[C@H](O)[C@@H]1O; InChIKey KAVINRUMCQFLGF-BAYCTPFLSA-N

MetaCyc CPD-25318

Formed in:
- ATP + H+ + D-Valine <=> PPi + (D-valyl)adenylate (rxn57311)
- (L-valyl)adenylate <=> (D-valyl)adenylate (rxn59646)